Organism: Pseudomonas aeruginosa PAO1
Location: Cytoplasmic

Protein: probable serine/threonine dehydratase, degradative (PA2683); also called tdcB